5-Dephospho-DNA (cpd22130) in ModelSEED biochemistry

formula C5H8O6PR2, charge -1; SMILES *OP(=O)([O-])O[C@H]1C[C@H](*)O[C@@H]1CO

Synonyms: 5-hydroxyoligo-deoxyribonucleotides; 5Prime-OH-Terminated-DNAs; a 5'-dephospho-[DNA]; a 5'-hydroxy-nucleotide-[DNA]; a 5'-hydroxy-oligo-deoxyribonucleotide; a 5'-hydroxyl terminated DNA

MetaCyc 5-Dephospho-DNA, 5-hydroxyoligo-deoxyribonucleotides, 5Prime-OH-Terminated-DNAs

Formed in:
- H2O + Double-Stranded-DNAs <=> 5-Dephospho-DNA + 3-phosphooligo-deoxyribonucleotides (rxn47130, EC 3.1.22.1)
Consumed in:
- ATP + 5-Dephospho-DNA <=> ADP + H+ + 5-Phospho-DNA (rxn20602, EC 2.7.1.78)
- GTP + 5-Dephospho-DNA + 3-Prime-Phosphate-Terminated-DNAs <=> PPi + GMP + DNA-N (rxn45256)
- 5-Dephospho-DNA + DNA-with-3-prime-pp-5-prime-G-cap <=> H+ + GMP + DNA-N (rxn47520)